med24 (ZFIN:ZDB-GENE-030131-2341)
Organism: Danio rerio
Type: Gene Ontology causal activity model

Annotated activities:
- med24 acts causally upstream of or within retinal cone cell development [mutant phenotype: PMID 16582438]
- med24 acts causally upstream of or within thymus development [mutant phenotype: PMID 16396911]
- med24 acts causally upstream of or within enteric nervous system development [mutant phenotype: PMID 16396911]
- med24 acts causally upstream of or within interstitial cell of Cajal differentiation [mutant phenotype: PMID 26685876]